OptFlux repository model iLB1027: Sterol Metabolism
Organism: an organism that the file does not name
1 reaction and 1 gene.
The model file names no subsystems; reactions are grouped by the subsystem or pathway that their identifiers have in BiGG, VMH, KEGG or MetaCyc, so a group may be only a fragment of its pathway.

1. squalene synthase (SQLS_c), EC 2.5.1.21
   H+ + Presqualene diphosphate + NADPH => NADP+ + Squalene + Diphosphate  (cytoplasm)
   Genes: G_308303